EC 2.4.1.25: 4-alpha-glucanotransferase (BRENDA) (part 7 of 9)
Reaction: Transfers a segment of a (1->4)-alpha-D-glucan to a new position in an acceptor, which may be glucose or a (1->4)-alpha-D-glucan

Protein in Streptococcus agalactiae: A0A0E1EIJ0 [Leoni 2021, Krusong 2022]
Reaction and mechanism in Streptococcus agalactiae: Transfers a segment of a (1->4)-alpha-D-glucan to a new position in an acceptor, which may be glucose or a (1->4)-alpha-D-glucan (reactions catalyzed by 4alpha-GTases: disproportionation, transglycosylation, and cyclization, overview) [Leoni 2021]
Substrates and products in Streptococcus agalactiae: amylomaltases (4-alpha-glucanotransferases) are enzymes which can perform a double-step catalytic process, resulting in a transglycosylation reaction. They hydrolyse glucosidic bonds of alpha-1,4'-D-glucans and transfer the glucan portion with the newly available anomeric carbon to the 4'-position of an alpha-1,4'-D-glucan acceptor. The intramolecular reaction produces a cyclic alpha-1,4'-glucan [Leoni 2021]; the enzyme produces oligosaccharides with degree of polymerization (DP) of DP22-DP50 from pea starch [Krusong 2022]
Specific activity in Streptococcus agalactiae: 54 µmol/min/mg (pH 6.0, 40°C, disproportionation activity) [Krusong 2022]
Function in Streptococcus agalactiae: evolution (the enzyme belongs to the glycoside hydrolase family 77, GH77. Comparisons of enzyme sequences, structure-function relationships, and different structure type groups, overview) [Leoni 2021]; metabolism (amylomaltases in prokaryotes are involved in glycogen degradation and maltose metabolism) [Leoni 2021]; physiological function (amylomaltases (4-alpha-glucanotransferases) are enzymes which can perform a double-step catalytic process, resulting in a transglycosylation reaction. They hydrolyse glucosidic bonds of alpha-1,4'-D-glucans and transfer the glucan portion with the newly available anomeric carbon to the 4'-position of an alpha-1,4'-D-glucan acceptor. The intramolecular reaction produces a cyclic alpha-1,4'-glucan) [Leoni 2021]; evolution (members of 4alphaGTases include amylomaltases from microorganisms and disproportionation enzymes (D-enzymes) from plants and algae, as well as the bacterial cyclodextrin glucanotransferases (CGTases, EC 2.4.1.19). 4alphaGTases belong to the glycoside hydrolase GH13, GH57, and GH77 families as classified by the CAZy database. Pyrobaculum aerophilum amylomaltase belongs to GH77) [Krusong 2022]; physiological function (4-alpha-glucanotransferases (4alphaGTases) catalyze a hydrolysis of an alpha-1,4-linkage and a transfer of a (1,4)-alpha-D-glucan to an acceptor. The intermolecular transglycosylation or disproportionation reaction results in longer chain linear oligosaccharides, while the intramolecular transglycosylation or cyclization reaction produces large-ring cyclodextrins (LR-CDs) or cycloamyloses (CAs), which is a dominant feature in this group. Large-ring cyclodextrin (LR-CD) or cycloamylose (CA) are cyclic (1,4)-alpha-D-glucan polymers consisting of nine or more glucose units, a higher degree of polymerization (DP) than well-known cyclodextrins (alpha-, beta-, and gamma-cyclodextrins (CDs) or CD6, CD7, and CD8). LR-CDs can be produced from starch or linear amylose by an enzymatic reaction of 4alphaGTases, especially the amylomaltases and D-enzymes) [Krusong 2022]
pH optimum in Streptococcus agalactiae: 6 (disproportionation and cyclization activities) [Krusong 2022]
Temperature optimum in Streptococcus agalactiae: 30 °C (cyclization activity) [Krusong 2022]; 40 °C (disproportionation activity) [Krusong 2022]
Crystal structure in Streptococcus agalactiae: crystal structure analysis (PDB ID 6M6T), structure comparisons, detailed overview [Leoni 2021]
Application in Streptococcus agalactiae: potential industrial application of amylomaltases from extremophilic Bacteria and Archaea, overview [Leoni 2021]; synthesis (starch modifications and synthesis of cycloamyloses (CAs) for applicative purposes, detailed overview) [Leoni 2021]
Names used in Streptococcus agalactiae: 4alpha-GTase [Leoni 2021]; amylomaltase [Leoni 2021, Krusong 2022]; MalQ [Leoni 2021, Krusong 2022]; prokaryotic 4-alpha-glucanotransferase [Leoni 2021, Krusong 2022]; 4alphaGTase [Krusong 2022]

Protein in Chlamydomonas reinhardtii: studied in [Ball 2003, Colleoni 1999a, Colleoni 1999b]; STA11 (Q9FDV9) (37, TerBD20 and BAFR1; STA11 (Q9FDV9): D-enzyme sequence; STA11 (Q9FDV9): alpha-1,4-glucanotransferase gene, GenBank accession no.) [Wattebled 2003]; STA11 (Q9FDV9) [Kaper 2004]
Substrates and products in Chlamydomonas reinhardtii: maltotriose + maltotriose -> D-glucose + maltooligosaccharides [Colleoni 1999a]; amylopectin + maltopentaose -> maltooligosaccharides [Colleoni 1999b]; glycogen + maltooligosaccharides -> D-glucose + ? [Colleoni 1999b]; maltotriose + amylopectin -> ? [Colleoni 1999b]; maltose is not a product [Colleoni 1999b]; linear maltooligosaccharides + starch <=> ? [Wattebled 2003]
Localisation in Chlamydomonas reinhardtii: plastid [Colleoni 1999a, Wattebled 2003]
Molecular weight in Chlamydomonas reinhardtii: 62000 Da (SDS-PAGE) [Colleoni 1999a]; 62000 Da [Colleoni 1999b]
Temperature optimum in Chlamydomonas reinhardtii: 55 °C [Kaper 2004]
Storage in Chlamydomonas reinhardtii: -20°C, stored in purification buffer, activity is stable for over 6 months [Colleoni 1999b]
Cloning in Chlamydomonas reinhardtii: STA11, both cDNA and gDNA corresponding to the D-enzyme cloned [Colleoni 1999a, Wattebled 2003]
Purification in Chlamydomonas reinhardtii: partial [Colleoni 1999a]
Names used in Chlamydomonas reinhardtii: amylomaltase [Kaper 2004]

Protein in Pyrococcus sp.: KOD1 [Tachibana 1997]
Substrates and products in Pyrococcus sp.: maltohexaose + maltotriose -> maltodextrins [Tachibana 1997]; maltohexaose + maltotriose -> D-glucose + maltooligosaccharides [Tachibana 1997]; maltopentaose + maltotriose -> maltodextrins [Tachibana 1997]; maltopentaose + maltotriose -> D-glucose + maltooligosaccharides [Tachibana 1997]; maltose + maltose -> maltotriose + glucose [Tachibana 1997]; maltotetraose + maltotriose -> maltodextrins [Tachibana 1997]; maltotetraose + maltotriose -> D-glucose + maltooligosaccharides [Tachibana 1997]; maltotheptaose + maltotriose -> maltodextrins [Tachibana 1997]; maltotheptaose + maltotriose -> D-glucose + maltooligosaccharides [Tachibana 1997]; maltotriose + maltotriose -> maltodextrins [Tachibana 1997]; maltotriose + maltotriose -> D-glucose + maltooligosaccharides [Tachibana 1997]
Molecular weight in Pyrococcus sp.: 76690 Da (calculated from cDNA) [Tachibana 1997]
pH optimum in Pyrococcus sp.: 6-8 [Tachibana 1997]
Temperature optimum in Pyrococcus sp.: 100 °C [Tachibana 1997]
Thermal stability in Pyrococcus sp.: 100 °C (stable even after heating for 30 min) [Tachibana 1997]
Cloning in Pyrococcus sp.: gene gtpK cloned, sequenced and overexpressed in Escherichia coli [Tachibana 1997]

Protein in Culex quinquefasciatus: A0A222C758 [Sharma 2018]
Substrates and products in Culex quinquefasciatus: maltose + glycosyl acceptor -> D-glucose (efficient transglycosylation activity) [Sharma 2018]; maltotriose + glycosyl acceptor -> D-glucose + maltooligosaccharides (efficient transglycosylation activity) [Sharma 2018]; the enzyme displays weak hydrolytic activity against sucrose and alpha-aryl glucoside and fails to act on trehalose and isomaltose [Sharma 2018]
Metals and ions in Culex quinquefasciatus: Ca2+ (Ca2+ provides structural stability to the protein) [Sharma 2018]
Inhibitors (-) in Culex quinquefasciatus: toxic BinA component of the activated binary toxin does not inhibit alpha-glucosidase activity of the enzyme, while BinB reduces the activity by nearly 50% [Sharma 2018]
Subunits in Culex quinquefasciatus: homodimer (2 * 62329, calculated from amino acid sequence) [Sharma 2018]; homodimer (2 * 62378, MALDI-TOF mass spectrometry) [Sharma 2018]
Molecular weight in Culex quinquefasciatus: 120000 Da (gel filtration) [Sharma 2018]
pH optimum in Culex quinquefasciatus: 7 [Sharma 2018]
Temperature optimum in Culex quinquefasciatus: 37 °C [Sharma 2018]
Thermal stability in Culex quinquefasciatus: 51.5 °C (melting temperature) [Sharma 2018]
Cloning in Culex quinquefasciatus: expressed in Escherichia coli BL21 Star (DE3) cells [Sharma 2018]
Purification in Culex quinquefasciatus: Ni-IDA matrix chromatography [Sharma 2018]
Names used in Culex quinquefasciatus: amylomaltase [Sharma 2018]; Cqm1 (the ordered domain (residues 23-560) of surface receptor protein Cqm1 has amylomaltase activity) [Sharma 2018]

Protein in Oryctolagus cuniculus: rabbit [Tabata 1992, Taylor 1975, Nakayama 2000]
Substrates and products in Oryctolagus cuniculus: does not act on 6-O-alpha-maltosyl cyclomaltoheptaose [Tabata 1992]; 2 different enzyme activities, oligo-1,4-1,4-glucan-4-glycosyltransferase EC 2.4.1.25 and amylo-1,6-glucosidase EC 3.2.1.33 reside on the same polypeptide chain [Taylor 1975, Nakayama 2000]
Source tissue in Oryctolagus cuniculus: muscle [Tabata 1992]; muscle (skeletal muscle) [Taylor 1975, Nakayama 2000]
Subunits in Oryctolagus cuniculus: monomer (1 * 166000, SDS-PAGE) [Taylor 1975]; monomer (1 * 120000, PAGE) [Taylor 1975]
Molecular weight in Oryctolagus cuniculus: 120000 Da (1 * 120000, PAGE) [Taylor 1975]; 155000 Da (sedimentation equilibrium) [Taylor 1975]; 164000 Da (high-speed sedimentation equilibrium) [Taylor 1975]; 166000 Da (SDS-PAGE) [Taylor 1975]; 270000 Da (approach-to-equilibrium method) [Taylor 1975]
Storage in Oryctolagus cuniculus: 4°C, purified enzyme in buffer shows little or no loss of activity in 1 month [Taylor 1975]
Cloning in Oryctolagus cuniculus: molecular cloning, sequencing and analysis of cDNA [Nakayama 2000]
Names used in Oryctolagus cuniculus: oligo-1,4-1,4-glucantransferase [Taylor 1975, Nakayama 2000]

Protein in Bacillus sp. (in: Bacteria): studied in [Pazur 1968, Liebl 1992]
Natural substrates and products in Bacillus sp. (in: Bacteria): maltopentaose + maltopentaose -> maltooligosaccharides (metabolism of starch in the bacterium) [Pazur 1968, Liebl 1992]
Substrates and products in Bacillus sp. (in: Bacteria): maltoheptaose + maltopentaose -> maltooligosaccharides [Pazur 1968, Liebl 1992]; maltohexaose + maltopentaose -> maltooligosaccharides [Pazur 1968, Liebl 1992]; maltopentaose + maltopentaose -> new oligosaccharides (capable of transferring segments of 2 to 5 glucose residues linked by alpha-D-1-4 linkages from maltopentaose, higher molecular weight maltohomologues and starch to maltopentaose and other maltooligosaccharides) [Pazur 1968]; glucose, maltose, maltotriose and maltotetraose are not acceptor molecules [Pazur 1968]; starch + maltopentaose -> alpha-1,4-D-glucans [Pazur 1968, Liebl 1992]; maltopentaose + maltopentaose -> new oligosaccharides [Liebl 1992]; does not use maltose, maltotriose or maltotetraose as acceptor substrates in maltodextrinyltransfer reactions [Liebl 1992]
Molecular weight in Bacillus sp. (in: Bacteria): 70000-80000 Da (sedimentation equilibrium) [Pazur 1968]
pH optimum in Bacillus sp. (in: Bacteria): 5 [Pazur 1968]
pH range in Bacillus sp. (in: Bacteria): 4-6 [Pazur 1968]
pH stability in Bacillus sp. (in: Bacteria): 3-8 (loses 40% of the activity at pH 3.0, 80% at pH 8.0) [Pazur 1968]
Thermal stability in Bacillus sp. (in: Bacteria): 4 °C (quite stable at low temperatures) [Pazur 1968]
Storage in Bacillus sp. (in: Bacteria): 4°C, relatively stable at low temperatures, may be stored for many months in a cold room with relatively little loss of activity [Pazur 1968]

Protein in Oryza sativa Japonica Group: DPE1 (Q8LI30), DPE2 (Q69Q02) [Krusong 2022]
Function in Oryza sativa Japonica Group: evolution (members of 4alphaGTases include amylomaltases from microorganisms and disproportionation enzymes (D-enzymes) from plants and algae, as well as the bacterial cyclodextrin glucanotransferases (CGTases, EC 2.4.1.19). 4alphaGTases belong to the glycoside hydrolase GH13, GH57, and GH77 families as classified by the CAZy database. Pyrobaculum aerophilum amylomaltase belongs to GH77) [Krusong 2022]; physiological function (4-alpha-glucanotransferases (4alphaGTases) catalyze a hydrolysis of an alpha-1,4-linkage and a transfer of a (1,4)-alpha-D-glucan to an acceptor. The intermolecular transglycosylation or disproportionation reaction results in longer chain linear oligosaccharides, while the intramolecular transglycosylation or cyclization reaction produces large-ring cyclodextrins (LR-CDs) or cycloamyloses (CAs), which is a dominant feature in this group. Large-ring cyclodextrin (LR-CD) or cycloamylose (CA) are cyclic (1,4)-alpha-D-glucan polymers consisting of nine or more glucose units, a higher degree of polymerization (DP) than well-known cyclodextrins (alpha-, beta-, and gamma-cyclodextrins (CDs) or CD6, CD7, and CD8). LR-CDs can be produced from starch or linear amylose by an enzymatic reaction of 4alphaGTases, especially the amylomaltases and D-enzymes) [Krusong 2022]
Localisation in Oryza sativa Japonica Group: chloroplast [Krusong 2022]
pH optimum in Oryza sativa Japonica Group: 6-7 (disproportionation activity) [Krusong 2022]
Temperature optimum in Oryza sativa Japonica Group: 30-39 °C (disproportionation activity) [Krusong 2022]
Names used in Oryza sativa Japonica Group: 4-alpha-glucanotransferase DPE1, chloroplastic/amyloplastic [Krusong 2022]; 4-alpha-glucanotransferase DPE2 [Krusong 2022]; 4alphaGTase [Krusong 2022]; amylomaltase [Krusong 2022]; DPE1 [Krusong 2022]; DPE2 [Krusong 2022]; MalQ [Krusong 2022]; OsDPE1 [Krusong 2022]; OsDPE2 [Krusong 2022]

Protein in Synechocystis sp.: studied in [Colleoni 1999a, Terada 1999, Wattebled 2003, Kim 2011]; strain PCC 6803, ATCC 27184# [Lee 2009]
Substrates and products in Synechocystis sp.: glucose is the major product of the D-enzyme reaction [Wattebled 2003]; the enzyme displays transglycosylating activity on various maltooligosaccharides, e.g. corn starches consisting of different proportions of amylopectin and amylose, of which the smallest donor and acceptor molecules are determined to be maltose and glucose, respectively, overview. Activity of alphaGTase decreases amylopectin and increases cycloamylose contents in the polymers, product determination by MALDI-TOF-MS analysis, product molecular weight and branch-chain distribution after isoamylolysis of different starches, overview [Lee 2009]
Specific activity in Synechocystis sp.: 5.84 µmol/min/mg (purified recombinant His-tagged enzyme) [Lee 2009]
Subunits in Synechocystis sp.: x * 57000, recombinant enzyme, SDS-PAGE [Lee 2009]
Molecular weight in Synechocystis sp.: 57000 Da (x * 57000, recombinant enzyme, SDS-PAGE) [Lee 2009]
pH optimum in Synechocystis sp.: 7 (recombinant enzyme) [Lee 2009]
Temperature optimum in Synechocystis sp.: 45 °C (recombinant enzyme) [Lee 2009]
Cloning in Synechocystis sp.: expression of His-tagged alpaGTase in Escherichia coli strain BL21 (DE3) [Lee 2009]
Purification in Synechocystis sp.: recombinant His-tagged alpaGTase 2.9fold from Escherichia coli strain BL21 (DE3) by nickel affinity chromatography [Lee 2009]
Application in Synechocystis sp.: synthesis (development of an efficient biocatalytic production process of cycloamyloses directly from sucrose by use of Synechocystis sp. 4-alpha-glucanotransferase and Neisseria polysaccharea amylosucrase. From one-pot synthesis, the maximum cycloamylose yield of 9.6%, w/w with 0.3 M sucrose is achieved with 10 units/ml of amylosucrase and 0.1 unit/ml of 4-alpha-glucanotransferase at 40°C for a 3 h reaction in a simultaneous dual enzyme reaction mode. The size of linear alpha-(1,4)-glucan is positively related to the cycloamylose productivity by 4-alpha-glucanotransferase in a hyperbolic manner. The dual enzyme reaction converts sucrose directly to cycloamyloses via in situ transient linear alpha-(1,4)-glucan as an soluble intermediate) [Kim 2011]
Names used in Synechocystis sp.: alphaGTase [Lee 2009]; 4alphaGTase [Kim 2011]

Protein in Thermus sp.: studied in [Kaulpiboon 2025]
Substrates and products in Thermus sp.: scale-up preparation and purification of synthesized maltotriosyl-erythritol (EG3) derivatives, overview. The main transfer product of 1-O- and 4-O-forms may be a mixture of equal amounts, EG3 ought to be connected to erythritol through three alpha-configurations as a result of the particular transglycosylation activity of alpha-AMase. Generally, it seems that the type of alpha- or beta-glycosidic linkage that formed between the acceptor and donor is based on the enzyme that is used in the transglycosylation reaction [Kaulpiboon 2025]; starch + erythritol -> maltotriosyl-erythritol + ? (maltotriosyl-erythritol (EG3) is synthesized via transglycosylation by recombinant amylomaltase (AMase), tapioca starch serves as the glucosyl donor, and erythritol as the acceptor. HPLC analysis reveals an EG3 yield of 14.0% with a concentration of 2.8 mg/ml. Mass spectrometry confirms the molecular weight of EG3 as 608 Da, and its structure is verified by 1H and 13C NMR analysis. Starch transglycosylation assay) [Kaulpiboon 2025]
Specific activity in Thermus sp.: 120 µmol/min/mg (purified recombinant enzyme, starch transglycosylation assay, pH 6.0, 60°C) [Kaulpiboon 2025]
Source tissue in Thermus sp.: commercial preparation [Kaulpiboon 2025]
pH optimum in Thermus sp.: 6 (assay at) [Kaulpiboon 2025]
Temperature optimum in Thermus sp.: 60 °C (assay at) [Kaulpiboon 2025]
Cloning in Thermus sp.: recombinant expression of His-tagged enzyme in Escherichia coli strain BL21(DE3) [Kaulpiboon 2025]
Purification in Thermus sp.: recombinant His-tagged enzyme from Escherichia coli strain BL21(DE3) by nickel affinity chromatography [Kaulpiboon 2025]
Application in Thermus sp.: synthesis (erythritol-receptor products formed via AMase-catalyzed reactions, particularly maltotriosyl-erythritol (EG3), are promising prebiotic ingredients, with the prebiotic activity of erythritol derivatives being influenced by the length of the carbohydrate chain. Fermentation of EG3 results in the highest levels of lactic acid and total short-chain fatty acids, which may contribute to reduced pH levels) [Kaulpiboon 2025]
Names used in Thermus sp.: alpha-AMase [Kaulpiboon 2025]; AMase [Kaulpiboon 2025]; amylomaltase [Kaulpiboon 2025]

Protein in Escherichia coli ML 30: studied in [Schmidt 1979, Kitahata 1989a, Kitahata 1989b]
Substrates and products in Escherichia coli ML 30: maltose + maltose -> maltotriose + glucose [Schmidt 1979]; maltodextrin + maltodextrin -> maltooligosaccharides [Kitahata 1989a]; maltopentaitol -> maltohexaitol + ? [Kitahata 1989a]; maltosylsucrose -> ? [Kitahata 1989a]; maltotetraitol -> maltopentaitol + ? [Kitahata 1989a]; does not act on maltitol, maltotriitol, glucosylsucrose, isomaltose, panose, isopanose or isomaltosylmaltose, enzyme does not catalyze hydrolytic action on maltotetraitol, maltopentaitol or maltosylsucrose, sorbitol and maltitol are not produced [Kitahata 1989a]; strain ML308, D-glucose, D-mannose, methyl-alpha-D-glucoside, phenyl-alpha-D-glucoside, methyl-alpha-D-mannoside and cellobiose have no activity as acceptors [Kitahata 1989b]; D-galactose, sugar alcohols such as sorbitol and xylitol and glycerol are not effective as acceptors [Kitahata 1989b]; starch + 2-deoxy-D-glucose -> ? [Kitahata 1989b]; starch + D-glucose -> oligosaccharides [Kitahata 1989b]; starch + methyl-alpha-D-glucoside -> ? [Kitahata 1989b]

Protein in Aspergillus niger: strains CBS 513.88, NRRL3122, and N402, isozymes AgtA and AgtB encoded by genes agtA and agtB [van der Kaaij 2007]
Substrates and products in Aspergillus niger: both isozymes AgtA and AgtB show transglycosylation activity on donor substrates with alpha-(1,4)-glycosidic bonds and at least five anhydroglucose units forming alpha-(1,4)-glycosidic bonds. Their reaction products reach a degree of polymerization of at least 30. Maltose and larger maltooligosaccharides are the most efficient acceptor substrates, although AgtA also uses small nigerooligosaccharides containing alpha-(1,3)-glycosidic bonds as acceptor substrate, reaction products, overview. The enzyme also shows hydrolyzing activity with potato starch [van der Kaaij 2007]
Localisation in Aspergillus niger: cell wall (associated) [van der Kaaij 2007]
Post-translational modification in Aspergillus niger: glycolipoprotein (the enzyme is cell wall-associated via glycosylphosphatidylinositol anchoring) [van der Kaaij 2007]
Variants in Aspergillus niger: an agtA knockout of Aspergillus niger shows an increased susceptibility towards the cell wall-disrupting compound, phenotypic characterization of CFW hypersensitive DELTAagtA strain and AgtA/AgtB overexpression strains, overview [van der Kaaij 2007]
pH optimum in Aspergillus niger: 5.5 (assay at) [van der Kaaij 2007]
pH range in Aspergillus niger: 4.2-8 [van der Kaaij 2007]
Temperature optimum in Aspergillus niger: 37 °C (assay at) [van der Kaaij 2007]
Cloning in Aspergillus niger: genes agtA and agtB, DNA and amino acid sequence determination and analysis, phylogenetic tree, overexpression in Aspergillus niger strain MGG029, subcloning in Escherichia coli [van der Kaaij 2007]
Names used in Aspergillus niger: AgtA [van der Kaaij 2007]; AgtB [van der Kaaij 2007]; the enzyme belongs to the alpha-amylase family [van der Kaaij 2007]

Protein in Thermotoga maritima DSM 3109: mgtA (P80099) [Huber 1994]; mmtA (O33838), mgtA (P80099) [Raasch 2002]; mmtA (O33838) [Meissner 1998]
Substrates and products in Thermotoga maritima DSM 3109: maltoheptaose + maltoheptaose -> ? (chain length distribution of the transfer products ranges from DP2 to about DP20, which is the upper size limit of oligosaccharides resolved with the TLC system used, but presumably even larger oligomers are also formed. Glucose is not observed as a product. The transfer products exclusively contain 1,4-glucosidic linkages) [Huber 1994]; maltohexaose + maltohexaose -> ? (chain length distribution of the transfer products ranges from DP2 to about DP20, which is the upper size limit of oligosaccharides resolved with the TLC system used, but presumably even larger oligomers are also formed. Glucose is not observed as a product. The transfer products exclusively contain 1,4-glucosidic linkages) [Huber 1994]; 4-nitrophenyl-alpha-D-glucopyranoside, 4-nitrophenyl-alpha-D-maltotrioside, 4-methylumbelliferyl-alpha-D-glucopyranoside, and 5-bromo-4-chloro-3-indolyl-alpha-D-glucopyranoside are acceptors for GTase [Huber 1994]; the enzyme catalyses the transfer of maltosyl units from alpha-1,4-linked glucans or malto-oligosaccharides to other alpha-1,4-linked glucans, maltooligosaccharides or glucose [Raasch 2002]; GTase displays a broad transfer specificity [Raasch 2002]; amylopectin -> ? (incubation of the enzyme with starch or its constituents, i.e. amylose and amylopectin, leads to the formation of a set of multiples of maltose (i.e. maltose, maltotetraose, maltohexaose etc.)) [Meissner 1998]; amylose -> ? (incubation of the enzyme with starch or its constituents, i.e. amylose and amylopectin, leads to the formation of a set of multiples of maltose (i.e. maltose, maltotetraose, maltohexaose etc.)) [Meissner 1998]; the enzyme is highly specialised on the transfer of maltosyl residues from aalpha-1,4-linked glucans or malto-oligosaccharides to other alpha-1,4-linked glucans, malto-oligosaccharides, or glucose [Meissner 1998]; starch -> ? (incubation of the enzyme with starch or its constituents, i.e. amylose and amylopectin, leads to the formation of a set of multiples of maltose (i.e. maltose, maltotetraose, maltohexaose etc.)) [Meissner 1998]

Protein in Deinococcus geothermalis: Dgeo_0667 (Q1J0L5) [Leoni 2021]
Reaction and mechanism in Deinococcus geothermalis: Transfers a segment of a (1->4)-alpha-D-glucan to a new position in an acceptor, which may be glucose or a (1->4)-alpha-D-glucan (reactions catalyzed by 4alpha-GTases: disproportionation, transglycosylation, and cyclization, overview) [Leoni 2021]
Substrates and products in Deinococcus geothermalis: amylomaltases (4-alpha-glucanotransferases) are enzymes which can perform a double-step catalytic process, resulting in a transglycosylation reaction. They hydrolyse glucosidic bonds of alpha-1,4'-D-glucans and transfer the glucan portion with the newly available anomeric carbon to the 4'-position of an alpha-1,4'-D-glucan acceptor. The intramolecular reaction produces a cyclic alpha-1,4'-glucan. Synthesis of cycloamyloses (CAs) of small dimensions (DP of 5 and 7) is described for amylomaltase from the thermophilic bacterium Deinococcus geothermalis using as substrate the debranched products of amylomaize, instead of the usually used potato amylose or rice amylose [Leoni 2021]
Function in Deinococcus geothermalis: evolution (the enzyme belongs to the glycoside hydrolase family 77, GH77. Comparisons of enzyme sequences, structure-function relationships, and different structure type groups, overview) [Leoni 2021]; metabolism (amylomaltases in prokaryotes are involved in glycogen degradation and maltose metabolism) [Leoni 2021]; physiological function (amylomaltases (4-alpha-glucanotransferases) are enzymes which can perform a double-step catalytic process, resulting in a transglycosylation reaction. They hydrolyse glucosidic bonds of alpha-1,4'-D-glucans and transfer the glucan portion with the newly available anomeric carbon to the 4'-position of an alpha-1,4'-D-glucan acceptor. The intramolecular reaction produces a cyclic alpha-1,4'-glucan) [Leoni 2021]
Application in Deinococcus geothermalis: potential industrial application of amylomaltases from extremophilic Bacteria and Archaea, overview [Leoni 2021]; synthesis (starch modifications and synthesis of cycloamyloses (CAs) for applicative purposes, detailed overview) [Leoni 2021]
Names used in Deinococcus geothermalis: 4alpha-GTase [Leoni 2021]; amylomaltase [Leoni 2021]; MalQ [Leoni 2021]; prokaryotic 4-alpha-glucanotransferase [Leoni 2021]

Protein in Thermoproteus uzoniensis: TUZN_0346 (F2L2Q5) [Leoni 2021]
Reaction and mechanism in Thermoproteus uzoniensis: Transfers a segment of a (1->4)-alpha-D-glucan to a new position in an acceptor, which may be glucose or a (1->4)-alpha-D-glucan (reactions catalyzed by 4alpha-GTases: disproportionation, transglycosylation, and cyclization, overview) [Leoni 2021]
Substrates and products in Thermoproteus uzoniensis: amylomaltases (4-alpha-glucanotransferases) are enzymes which can perform a double-step catalytic process, resulting in a transglycosylation reaction. They hydrolyse glucosidic bonds of alpha-1,4'-D-glucans and transfer the glucan portion with the newly available anomeric carbon to the 4'-position of an alpha-1,4'-D-glucan acceptor. The intramolecular reaction produces a cyclic alpha-1,4'-glucan [Leoni 2021]
Function in Thermoproteus uzoniensis: evolution (the enzyme belongs to the glycoside hydrolase family 77, GH77. Comparisons of enzyme sequences, structure-function relationships, and different structure type groups, overview) [Leoni 2021]; metabolism (amylomaltases in prokaryotes are involved in glycogen degradation and maltose metabolism) [Leoni 2021]; physiological function (amylomaltases (4-alpha-glucanotransferases) are enzymes which can perform a double-step catalytic process, resulting in a transglycosylation reaction. They hydrolyse glucosidic bonds of alpha-1,4'-D-glucans and transfer the glucan portion with the newly available anomeric carbon to the 4'-position of an alpha-1,4'-D-glucan acceptor. The intramolecular reaction produces a cyclic alpha-1,4'-glucan) [Leoni 2021]
Application in Thermoproteus uzoniensis: potential industrial application of amylomaltases from extremophilic Bacteria and Archaea, overview [Leoni 2021]; synthesis (starch modifications and synthesis of cycloamyloses (CAs) for applicative purposes, detailed overview) [Leoni 2021]
Names used in Thermoproteus uzoniensis: 4alpha-GTase [Leoni 2021]; amylomaltase [Leoni 2021]; MalQ [Leoni 2021]; prokaryotic 4-alpha-glucanotransferase [Leoni 2021]

References:
[Tabata 1992] Tabata, S.; Hizukuri, S. Properties of yeast debranching enzyme and its specificity toward branched cyclodextrins (1992), Eur. J. Biochem., 206, 345-348.
[Taylor 1975] Taylor, C.; Cox, A.J.; Kernohan, J.C.; Cohen, P. Debranching enzyme from rabbit skeletal muscle. Purification, properties and physiological role (1975), Eur. J. Biochem., 51, 105-115.
[Pazur 1968] Pazur, J.H.; Okada, S. The isolation and mode of action of a bacterial glucanosyltransferase (1968), J. Biol. Chem., 243, 4732-4738.
[Schmidt 1979] Schmidt, J.; John, M. Starch metabolism in Pseudomonas stutzeri. II. Purification and properties of a dextrin glycosyl-transferase (D-enzyme) and amylomaltase (1979), Biochim. Biophys. Acta, 566, 100-114.
[Kitahata 1989a] Kitahata, S.; Murakami, H.; Okada, S. Purification and some properties of amylomaltase from Escherichia coli IFO 3806 (1989), Agric. Biol. Chem., 53, 2653-2659.
[Kitahata 1989b] Kitahata, S.; Murakami, H.; Sone, Y.; Misaki, A. The acceptor specificity of amylomaltase from Escherichia coli IFO 3806 (1989), Agric. Biol. Chem., 53, 2661-2666.
[Liebl 1992] Liebl, W.; Feil, R.; Gabelsberger, J.; Kellermann, J.; Schleifer, K.H. Purification and characterization of a novel thermostable 4-alpha-glucanotransferase of Thermotoga maritima cloned in Escherichia coli (1992), Eur. J. Biochem., 207, 81-88.
[Ball 2003] Ball, S.; Lienard, L.; Wattebled, F.; Steup, M.; Hicks, G.; d'Hulst, C. Defining the functions of maltodextrin active enzymes in starch metabolism in the unicellular alga Chlamydomonas reinhardtii (2003), J. Appl. Glycosci., 50, 187-189.
[Tachibana 1997] Tachibana, Y.; Fujiwara, S.; Takagi, M.; Imanaka, T. Cloning and expression of the 4-alpha-glucanotransferase gene from the hyperthermophilic archaeon Pyrococcus sp. KOD1, and characterization of the enzyme (1997), J. Ferment. Bioeng., 83, 540-548.
[Colleoni 1999a] Colleoni, C.; Dauvillee, D.; Mouille, G.; Buleon, A.; Gallant, D.; Bouchet, B.; Morell, M.; Samuel, M.; Delrue, B.; d'Hulst, C.; Bliard, C.; Nuzillard, J.M.; Ball, S. Genetic and biochemical evidence for the involvement of alpha-1,4 glucanotransferases in amylopectin synthesis (1999), Plant Physiol., 120, 993-1003.
[Colleoni 1999b] Colleoni, C.; Dauvillee, D.; Mouille, G.; Morell, M.; Samuel, M.; Slomiany, M.C.; Lienard, L.; Wattebled, F.; d'Hulst, C.; Ball, S. Biochemical characterization of the Chlamydomonas reinhardtii alpha-1,4 glucanotransferase supports a direct function in amylopectin biosynthesis (1999), Plant Physiol., 120, 1005-1014.
[Terada 1999] Terada, Y.; Fujii, K.; Takaha, T.; Okada, S. Thermus aquaticus ATCC 33923 amylomaltase gene cloning and expression and enzyme characterization: production of cycloamylose (1999), Appl. Environ. Microbiol., 65, 910-915.
[Nakayama 2000] Nakayama, A.; Yamamoto, K.; Tabata, S. High expression of glycogen-debranching enzyme in Escherichia coli and its competent purification method (2000), Protein Expr. Purif., 19, 298-303.
[Wattebled 2003] Wattebled, F.; Ral, J.P.; Dauvillee, D.; Myers, A.M.; James, M.G.; Schlichting, R.; Giersch, C.; Ball, S.G.; D'Hulst, C. STA11, a Chlamydomonas reinhardtii locus required for normal starch granule biogenesis, encodes disproportionating enzyme. Further evidence for a function of alpha-1,4 glucanotransferases during starch granule biosynthesis in green algae (2003), Plant Physiol., 132, 137-145.
[Kaper 2004] Kaper, T.; van der Maarel, M.J.; Euverink, G.J.; Dijkhuizen, L. Exploring and exploiting starch-modifying amylomaltases from thermophiles (2004), Biochem. Soc. Trans., 32, 279-282.
[van der Kaaij 2007] van der Kaaij, R.M.; Yuan, X.L.; Franken, A.; Ram, A.F.; Punt, P.J.; van der Maarel, M.J.; Dijkhuizen, L. Two novel, putatively cell wall-associated and glycosylphosphatidylinositol-anchored alpha-glucanotransferase enzymes of Aspergillus niger (2007), Eukaryot. Cell, 6, 1178-1188.
[Lee 2009] Lee, B.H.; Oh, D.K.; Yoo, S.H. Characterization of 4-alpha-glucanotransferase from Synechocystis sp. PCC 6803 and its application to various corn starches (2009), N. Biotechnol., 26, 29-36.
[Kim 2011] Kim, J.H.; Wang, R.; Lee, W.H.; Park, C.S.; Lee, S.; Yoo, S.H. One-pot synthesis of cycloamyloses from sucrose by dual enzyme treatment: combined reaction of amylosucrase and 4-alpha-glucanotransferase (2011), J. Agric. Food Chem., 59, 5044-5051.
[Huber 1994] Huber, W.; Liebl, W. Acceptor specificity of 4-alpha-glucanotransferase of Thermotoga maritima (1994), Biocatal. Biotransform., 11, 105-115 .
[Raasch 2002] Raasch, C.; Roujeinikova, A.; Meissner, H.; Rice, D.; Liebl, W. Biochemical properties and structural features of the thermostable maltodextrin transglycosidases from Thermotoga maritima (2002), Biologia, 57, 101-108 .
[Meissner 1998] Meissner, H.; Liebl, W. Thermotoga maritima maltosyltransferase, a novel type of maltodextrin glycosyltransferase acting on starch and malto-oligosaccharides (1998), Eur. J. Biochem., 258, 1050-1058 .
[Sharma 2018] Sharma, M.; Gupta, G.D.; Kumar, V. Receptor protein of Lysinibacillus sphaericus mosquito-larvicidal toxin displays amylomaltase activity (2018), Insect Biochem. Mol. Biol., 93, 37-46 .
[Leoni 2021] Leoni, C.; Gattulli, B.A.R.; Pesole, G.; Ceci, L.R.; Volpicella, M. Amylomaltases in extremophilic microorganisms (2021), Biomolecules, 11, 1335.
[Kaulpiboon 2025] Kaulpiboon, J.; Rudeekulthamrong, P. Maltotriosyl-erythritol, a transglycosylation product of erythritol by Thermus sp. amylomaltase and its application to prebiotic (2025), Food Chem., 472, 142937.
[Krusong 2022] Krusong, K.; Ismail, A.; Wangpaiboon, K.; Pongsawasdi, P. Production of large-ring cyclodextrins by amylomaltases (2022), Molecules, 27, 1446.